A KEGG reference pathway (all organisms)

Reaction sequence 1:
(1) Tetrahydrofolate <=> 5,10-Methylenetetrahydrofolate. Reaction R00945: 5,10-Methylenetetrahydrofolate + Glycine + H2O <=> Tetrahydrofolate + L-Serine [EC 2.1.2.1]. Catalysed by glycine hydroxymethyltransferase (glyA, SHMT, K00600). Genes: human SHMT1, SHMT2; budding yeast SHM1, SHM2; Arabidopsis SHM6, SHM7, EDA36, SHM4, SHM3, SHM1, SHM2; E. coli glyA.
(2) 5,10-Methylenetetrahydrofolate <=> 5,10-Methenyltetrahydrofolate. Reaction R01220: 5,10-Methylenetetrahydrofolate + NADP+ <=> 5,10-Methenyltetrahydrofolate + NADPH [EC 1.5.1.5]. Catalysed by methylenetetrahydrofolate dehydrogenase (NADP+) / methenyltetrahydrofolate cyclohydrolase / formyltetrahydrofolate synthetase (MTHFD, K00288); methylenetetrahydrofolate/methylenetetrahydromethanopterin dehydrogenase (NADP+) (mtdA, K00300); methylenetetrahydrofolate dehydrogenase (NADP+) / methenyltetrahydrofolate cyclohydrolase (folD, K01491). Genes: human MTHFD1; budding yeast MIS1, ADE3; Arabidopsis AT2G38660, AT3G12290, AT4G00600, EMB3127; E. coli folD.
(3) 5,10-Methenyltetrahydrofolate <=> 10-Formyltetrahydrofolate. Reaction R01655: 5,10-Methenyltetrahydrofolate + H2O <=> 10-Formyltetrahydrofolate + H+ [EC 3.5.4.9]. Catalysed by methylenetetrahydrofolate dehydrogenase (NADP+) / methenyltetrahydrofolate cyclohydrolase / formyltetrahydrofolate synthetase (MTHFD, K00288); methylenetetrahydrofolate dehydrogenase (NADP+) / methenyltetrahydrofolate cyclohydrolase (folD, K01491); methenyltetrahydrofolate cyclohydrolase (fchA, K01500); methylenetetrahydrofolate dehydrogenase(NAD+) / 5,10-methenyltetrahydrofolate cyclohydrolase (MTHFD2, K13403). Genes: human MTHFD1, MTHFD2, MTHFD2L; budding yeast MIS1, ADE3; Arabidopsis AT2G38660, AT3G12290, AT4G00600, EMB3127; E. coli folD.
(4) 10-Formyltetrahydrofolate <=> Tetrahydrofolate. Reaction R00943: Tetrahydrofolate + Formate + ATP <=> ADP + Orthophosphate + 10-Formyltetrahydrofolate [EC 6.3.4.3]. Catalysed by methylenetetrahydrofolate dehydrogenase (NADP+) / methenyltetrahydrofolate cyclohydrolase / formyltetrahydrofolate synthetase (MTHFD, K00288); formate--tetrahydrofolate ligase (fhs, K01938); monofunctional C1-tetrahydrofolate synthase, mitochondrial (MTHFD1L, K13402). Genes: human MTHFD1, MTHFD1L; budding yeast MIS1, ADE3; Arabidopsis THFS.

Reaction sequence 2:
(1) Tetrahydrofolate <=> 5,10-Methylenetetrahydrofolate. Reaction R00945 (glyA), as in step 1 of reaction sequence 1.
(2) 5,10-Methylenetetrahydrofolate <=> 5,10-Methenyltetrahydrofolate. Reaction R01220 (MTHFD, mtdA, folD), as in step 2 of reaction sequence 1. Alternatively: Reaction R01218: 5,10-Methylenetetrahydrofolate + NAD+ <=> 5,10-Methenyltetrahydrofolate + NADH [EC 1.5.1.15]. Catalysed by methylenetetrahydrofolate dehydrogenase (NAD+) (MTD1, K00295); methylenetetrahydrofolate dehydrogenase(NAD+) / 5,10-methenyltetrahydrofolate cyclohydrolase (MTHFD2, K13403). Genes: human MTHFD2, MTHFD2L; budding yeast MTD1.
(3) 5,10-Methenyltetrahydrofolate <=> 10-Formyltetrahydrofolate. Reaction R01655 (MTHFD, folD, fchA, MTHFD2), as in step 3 of reaction sequence 1.
(4) 10-Formyltetrahydrofolate <=> Tetrahydrofolate. Reaction R00943 (MTHFD, fhs, MTHFD1L), as in step 4 of reaction sequence 1.

Reaction sequence 3:
(1) Betaine => N,N-Dimethylglycine. Reaction R02821: Betaine + L-Homocysteine <=> N,N-Dimethylglycine + L-Methionine [EC 2.1.1.5]. Catalysed by betaine-homocysteine S-methyltransferase (BHMT, K00544). Genes: human BHMT.
(2) N,N-Dimethylglycine => Sarcosine. Reaction R01565: N,N-Dimethylglycine + Tetrahydrofolate + Electron-transferring flavoprotein <=> Sarcosine + 5,10-Methylenetetrahydrofolate + Reduced electron-transferring flavoprotein [EC 1.5.8.4]. Catalysed by dimethylglycine dehydrogenase (DMGDH, K00315). Genes: human DMGDH.
(3) Sarcosine => Glycine. Reaction R00611: Sarcosine + Tetrahydrofolate + Electron-transferring flavoprotein <=> Glycine + 5,10-Methylenetetrahydrofolate + Reduced electron-transferring flavoprotein [EC 1.5.8.3]. Catalysed by sarcosine dehydrogenase (SARDH, K00314). Genes: human SARDH.

Reaction sequence 4:
(1) L-Serine + L-Homocysteine => L-Cystathionine. Reaction R01290: L-Serine + L-Homocysteine <=> L-Cystathionine + H2O [EC 4.2.1.22]. Catalysed by cystathionine beta-synthase (CBS, K01697); cysteine synthase / O-phosphoserine sulfhydrylase / cystathionine beta-synthase (cysO, K10150). Genes: human CBS; budding yeast CYS4.
(2) L-Cystathionine => L-Cysteine. Reaction R01001: L-Cystathionine + H2O <=> L-Cysteine + Ammonia + 2-Oxobutanoate [EC 4.4.1.1]. Catalysed by cystathionine gamma-lyase (CTH, K01758); cystathionine gamma-lyase / homocysteine desulfhydrase (mccB, K17217). Genes: human CTH; budding yeast CYS3.

Reaction sequence 5:
(1) Choline => Betaine aldehyde. Reaction R01025: Choline + Acceptor <=> Betaine aldehyde + Reduced acceptor [EC 1.1.99.1]. Catalysed by choline dehydrogenase (betA, CHDH, K00108). Genes: human CHDH; E. coli betA. Alternatively: Reaction R08557: Choline + NAD+ <=> Betaine aldehyde + NADH + H+ [EC 1.1.1.1]. Catalysed by choline dehydrogenase (gbsB, K11440). Alternatively: Reaction R08558: Choline + NADP+ <=> Betaine aldehyde + NADPH + H+ [EC 1.1.1.1]. Catalysed by choline dehydrogenase (gbsB, K11440). Alternatively: Reaction R07409: Choline + Oxygen + 2 Reduced ferredoxin + 2 H+ <=> Betaine aldehyde + 2 H2O + 2 Oxidized ferredoxin [EC 1.14.15.7]. Catalysed by choline monooxygenase (CMO, K00499). Genes: Arabidopsis AT4G29890. Alternatively: Reaction R01022: Choline + Oxygen <=> Betaine aldehyde + Hydrogen peroxide [EC 1.1.3.17]. Catalysed by choline oxidase (codA, K17755).
(2) Betaine aldehyde => Betaine. Reaction R02565: Betaine aldehyde + NAD+ + H2O <=> Betaine + NADH + 2 H+ [EC 1.2.1.8]. Catalysed by betaine-aldehyde dehydrogenase (betB, gbsA, K00130); aldehyde dehydrogenase family 7 member A1 (ALDH7A1, K14085). Genes: human ALDH7A1; Arabidopsis ALDH10A8, ALDH10A9, ALDH7B4; E. coli betB. Alternatively: Reaction R02566: Betaine aldehyde + NADP+ + H2O <=> Betaine + NADPH + 2 H+ [EC 1.2.1.8]. Catalysed by betaine-aldehyde dehydrogenase (betB, gbsA, K00130); aldehyde dehydrogenase family 7 member A1 (ALDH7A1, K14085). Genes: human ALDH7A1; Arabidopsis ALDH10A8, ALDH10A9, ALDH7B4; E. coli betB. Alternatively: Reaction R08211: Betaine aldehyde + Oxygen + H2O <=> Betaine + Hydrogen peroxide [EC 1.1.3.17]. Catalysed by choline oxidase (codA, K17755).

Reaction sequence 6:
(1) L-Methionine => S-Adenosyl-L-methionine. Reaction R00177: Orthophosphate + Diphosphate + S-Adenosyl-L-methionine <=> ATP + L-Methionine + H2O [EC 2.5.1.6]. Catalysed by S-adenosylmethionine synthetase (metK, MAT, K00789). Genes: human MAT2B, MAT1A, MAT2A; budding yeast SAM2, SAM1; Arabidopsis SAM1, MAT3, MTO3, SAM-2; E. coli metK.
(2) S-Adenosyl-L-methionine => S-Adenosyl-L-homocysteine. Reaction R04858: S-Adenosyl-L-methionine + DNA cytosine <=> S-Adenosyl-L-homocysteine + 5-Methylcytosine in DNA [EC 2.1.1.37]. Catalysed by DNA (cytosine-5)-methyltransferase 1 (DNMT1, dcm, K00558); DNA (cytosine-5)-methyltransferase 3 (DNMT3, K17398). Genes: human DNMT1, DNMT3A, DNMT3B, DNMT3L; Arabidopsis CMT3, CMT1, AT4G08990, MEE57, DMT2, CMT2, MET1, DRM2, DRM1, AT5G27650; E. coli dcm.
(3) S-Adenosyl-L-homocysteine => L-Homocysteine. Reaction R00192: S-Adenosyl-L-homocysteine + H2O <=> Adenosine + L-Homocysteine [EC 3.13.2.1]. Catalysed by adenosylhomocysteinase (AHCY, ahcY, K01251). Genes: human AHCYL1, AHCY, AHCYL2; budding yeast SAH1; Arabidopsis SAHH2, HOG1.
(4) L-Serine + L-Homocysteine => L-Cystathionine. Reaction R01290 (CBS, cysO), as in step 1 of reaction sequence 4.

Further reactions:
* Tetrahydrofolate + N,N-Dimethylglycine => 5,10-Methylenetetrahydrofolate + Sarcosine. Reaction R01564: N,N-Dimethylglycine + Tetrahydrofolate + Oxygen <=> Sarcosine + 5,10-Methylenetetrahydrofolate + Hydrogen peroxide [EC 1.5.3.10]. Catalysed by dimethylglycine oxidase (dmg, K00309).
* 5,10-Methylenetetrahydrofolate => 5-Methyltetrahydrofolate. Reaction R01217: 5,10-Methylenetetrahydrofolate + 2 Reduced ferredoxin + 2 H+ <=> 5-Methyltetrahydrofolate + 2 Oxidized ferredoxin [EC 1.5.7.1]. Enzyme: methylenetetrahydrofolate reductase (ferredoxin).
* 5-Methyltetrahydrofolate <=> Tetrahydrofolate. Reaction R00946: 5-Methyltetrahydrofolate + L-Homocysteine <=> Tetrahydrofolate + L-Methionine [EC 2.1.1.13]. Catalysed by 5-methyltetrahydrofolate--homocysteine methyltransferase (metH, MTR, K00548); methionine synthase / methylenetetrahydrofolate reductase (NADH) (yitJ, K24042). Genes: human MTR; E. coli metH.
* Tetrahydrofolate <=> 5-Methyltetrahydrofolate. Reaction R02289: 5-Methyltetrahydrofolate + Co(I) corrinoid protein + H+ <=> Methyl-Co(III) corrinoid protein + Tetrahydrofolate [EC 2.1.1.258, 2.1.1.378, 2.1.1.385, 2.1.1.389]. Catalysed by [methyl-Co(III) glycine betaine-specific corrinoid protein]---tetrahydrofolate methyltransferase (mtgA, K25221); [methyl-Co(III) methoxylated-aromatic-compound-specific corrinoid protein]---tetrahydrofolate methyltransferase (mtvA, K25915); [methyl-Co(III) quaternary-amine-specific corrinoid protein]---tetrahydrofolate methyltransferase (mtqA, K26930).
* Tetrahydrofolate <=> 5-Methyltetrahydrofolate. Reaction R02573: Trimethylsulfonium + Tetrahydrofolate <=> Dimethyl sulfide + 5-Methyltetrahydrofolate [EC 2.1.1.19]. Enzyme: trimethylsulfonium---tetrahydrofolate N-methyltransferase.
* Tetrahydrofolate <=> 5,10-Methylenetetrahydrofolate. Reaction R04125: [Protein]-S8-aminomethyldihydrolipoyllysine + Tetrahydrofolate <=> Dihydrolipoylprotein + 5,10-Methylenetetrahydrofolate + Ammonia [EC 2.1.2.10]. Catalysed by glycine cleavage system T protein (aminomethyltransferase) (gcvT, AMT, K00605). Genes: human AMT; budding yeast GCV1; Arabidopsis AT1G11860; E. coli gcvT.
* 5,10-Methylenetetrahydrofolate => 5-Methyltetrahydrofolate. Reaction R01224: 5-Methyltetrahydrofolate + NADP+ <=> 5,10-Methylenetetrahydrofolate + NADPH + H+ [EC 1.5.1.20, 1.5.1.53]. Catalysed by methylenetetrahydrofolate reductase (NADPH) (MTHFR, K25004); methylenetetrahydrofolate reductase [NAD(P)H] (K25009). Genes: human MTHFR; budding yeast MET13, MET12.
* 5,10-Methylenetetrahydrofolate <=> Tetrahydrofolate. Reaction R01225: 5,10-Methylenetetrahydrofolate + D-Alanine + H2O <=> Tetrahydrofolate + 2-Methylserine [EC 2.1.2.7]. Enzyme: D-alanine 2-hydroxymethyltransferase.
* 5,10-Methylenetetrahydrofolate <=> Tetrahydrofolate. Reaction R01669: 5,10-Methylenetetrahydrofolate + H2O + dCMP <=> Tetrahydrofolate + 5-Hydroxymethyldeoxycytidylate [EC 2.1.2.8]. Enzyme: deoxycytidylate 5-hydroxymethyltransferase.
* 5,10-Methylenetetrahydrofolate <=> Dihydrofolate. Reaction R02101: dUMP + 5,10-Methylenetetrahydrofolate <=> Dihydrofolate + dTMP [EC 2.1.1.45]. Catalysed by thymidylate synthase (thyA, TYMS, K00560); dihydrofolate reductase / thymidylate synthase (DHFR-TS, K13998). Genes: human TYMS; budding yeast CDC21; Arabidopsis THY-1, AT2G21550, THY-2; E. coli thyA.
* Dihydrofolate <=> Tetrahydrofolate. Reaction R00936: Tetrahydrofolate + NAD+ <=> Dihydrofolate + NADH + H+ [EC 1.5.1.3]. Catalysed by dihydrofolate reductase (DHFR, folA, K00287); dihydromonapterin reductase / dihydrofolate reductase (folM, K13938); dihydrofolate reductase / thymidylate synthase (DHFR-TS, K13998); dihydrofolate reductase (trimethoprim resistance protein) (dfrA1, dhfr, K18589); dihydrofolate reductase (trimethoprim resistance protein) (dfrA12, dhfr, K18590); dihydrofolate reductase (trimethoprim resistance protein) (dfrD, dhfr, K18591); dihydrofolate reductase (trimethoprim resistance protein) (dfrA10, dfr10, K19643); dihydrofolate reductase (trimethoprim resistance protein) (dfrA19, dfrA18, K19644); dihydrofolate reductase (trimethoprim resistance protein) (dfrB, dfr2, K19645). Genes: human DHFR, DHFR2; budding yeast DFR1; Arabidopsis THY-1, AT2G21550, THY-2; E. coli folA, folM.
* Dihydrofolate <=> Tetrahydrofolate. Reaction R00939: Tetrahydrofolate + NADP+ <=> Dihydrofolate + NADPH + H+ [EC 1.5.1.3]. Catalysed by dihydrofolate reductase (DHFR, folA, K00287); dihydromonapterin reductase / dihydrofolate reductase (folM, K13938); dihydrofolate reductase / thymidylate synthase (DHFR-TS, K13998); dihydrofolate reductase (trimethoprim resistance protein) (dfrA1, dhfr, K18589); dihydrofolate reductase (trimethoprim resistance protein) (dfrA12, dhfr, K18590); dihydrofolate reductase (trimethoprim resistance protein) (dfrD, dhfr, K18591); dihydrofolate reductase (trimethoprim resistance protein) (dfrA10, dfr10, K19643); dihydrofolate reductase (trimethoprim resistance protein) (dfrA19, dfrA18, K19644); dihydrofolate reductase (trimethoprim resistance protein) (dfrB, dfr2, K19645). Genes: human DHFR, DHFR2; budding yeast DFR1; Arabidopsis THY-1, AT2G21550, THY-2; E. coli folA, folM.
* 5,10-Methylenetetrahydrofolate <=> Tetrahydrofolate. Reaction R06613: 5,10-Methylenetetrahydrofolate + dUMP + NADPH + H+ <=> Tetrahydrofolate + dTMP + NADP+ [EC 2.1.1.148]. Catalysed by thymidylate synthase (FAD) (thyX, thy1, K03465).
* 5,10-Methylenetetrahydrofolate => 5-Methyltetrahydrofolate. Reaction R07168: 5-Methyltetrahydrofolate + NAD+ <=> 5,10-Methylenetetrahydrofolate + NADH + H+ [EC 1.5.1.20, 1.5.1.54]. Catalysed by methylenetetrahydrofolate reductase (NADH) (metF, MTHFR, K00297); methionine synthase / methylenetetrahydrofolate reductase (NADH) (yitJ, K24042); methylenetetrahydrofolate reductase [NAD(P)H] (K25009). Genes: human MTHFR; Arabidopsis MTHFR2, MTHFR1; E. coli metF.
* 5,10-Methenyltetrahydrofolate => Folinic acid. Reaction R02300: Folinic acid <=> 5,10-Methenyltetrahydrofolate + H2O [EC 2.1.2.10]. Catalysed by glycine cleavage system T protein (aminomethyltransferase) (gcvT, AMT, K00605). Genes: human AMT; budding yeast GCV1; Arabidopsis AT1G11860; E. coli gcvT.
* Folinic acid => 5,10-Methenyltetrahydrofolate. Reaction R02301: ATP + Folinic acid + H+ <=> ADP + Orthophosphate + 5,10-Methenyltetrahydrofolate [EC 6.3.3.2]. Catalysed by glutamate formiminotransferase / 5-formyltetrahydrofolate cyclo-ligase (fctD, K00603); 5-formyltetrahydrofolate cyclo-ligase (MTHFS, K01934). Genes: human ST20-MTHFS, MTHFS; budding yeast FAU1; Arabidopsis COG0212, 5-FCL; E. coli fau.
* 5,10-Methenyltetrahydrofolate <=> 5-Formiminotetrahydrofolate. Reaction R02302: 5-Formiminotetrahydrofolate + H+ <=> 5,10-Methenyltetrahydrofolate + Ammonia [EC 4.3.1.4]. Catalysed by formiminotetrahydrofolate cyclodeaminase (K01746); glutamate formiminotransferase / formiminotetrahydrofolate cyclodeaminase (FTCD, K13990). Genes: human FTCD.
* 5-Formiminotetrahydrofolate <=> Tetrahydrofolate. Reaction R02287: 5-Formiminotetrahydrofolate + L-Glutamate <=> Tetrahydrofolate + N-Formimino-L-glutamate [EC 2.1.2.5]. Catalysed by glutamate formiminotransferase / 5-formyltetrahydrofolate cyclo-ligase (fctD, K00603); glutamate formiminotransferase / formiminotetrahydrofolate cyclodeaminase (FTCD, K13990). Genes: human FTCD.
* 5-Formiminotetrahydrofolate <=> Tetrahydrofolate. Reaction R02729: 5-Formiminotetrahydrofolate + Glycine <=> Tetrahydrofolate + N-Formiminoglycine [EC 2.1.2.4]. Enzyme: glycine formimidoyltransferase.
* 5,10-Methenyltetrahydrofolate => Tetrahydrofolate. Reaction R04326: 5'-Phosphoribosylglycinamide + 5,10-Methenyltetrahydrofolate + H2O <=> 5'-Phosphoribosyl-N-formylglycinamide + Tetrahydrofolate [EC 2.1.2.2]. Catalysed by phosphoribosylglycinamide formyltransferase (K00601); phosphoribosylglycinamide/phosphoribosylaminoimidazolecarboxamide formyltransferase (purNH, K01492); phosphoribosylglycinamide formyltransferase 1 (purN, K11175); phosphoribosylamine--glycine ligase / phosphoribosylglycinamide formyltransferase / phosphoribosylformylglycinamidine cyclo-ligase (GART, K11787). Genes: human GART; budding yeast ADE8; Arabidopsis AT1G31220; E. coli purN.
* Folinic acid => Tetrahydrofolate. Reaction R03189: Folinic acid + L-Glutamate <=> Tetrahydrofolate + N-Formyl-L-glutamate [EC 2.1.2.5]. Catalysed by glutamate formiminotransferase / 5-formyltetrahydrofolate cyclo-ligase (fctD, K00603); glutamate formiminotransferase / formiminotetrahydrofolate cyclodeaminase (FTCD, K13990). Genes: human FTCD.
* 10-Formyltetrahydrofolate => Tetrahydrofolate. Reaction R00941: 10-Formyltetrahydrofolate + NADP+ + H2O <=> Tetrahydrofolate + CO2 + NADPH + H+ [EC 1.5.1.6]. Catalysed by formyltetrahydrofolate dehydrogenase (ALDH1L, K00289). Genes: human ALDH1L1, ALDH1L2.
* 10-Formyltetrahydrofolate => Tetrahydrofolate. Reaction R00944: 10-Formyltetrahydrofolate + H2O <=> Formate + Tetrahydrofolate [EC 3.5.1.10]. Catalysed by formyltetrahydrofolate deformylase (purU, K01433). Genes: Arabidopsis AT4G17360, AT5G47435; E. coli purU.
* 10-Formyltetrahydrofolate => Tetrahydrofolate. Reaction R03940: L-Methionyl-tRNA + 10-Formyltetrahydrofolate <=> Tetrahydrofolate + N-Formylmethionyl-tRNA [EC 2.1.2.9]. Enzyme: methionyl-tRNA formyltransferase.
* 10-Formyltetrahydrofolate <=> Tetrahydrofolate. Reaction R04325: 10-Formyltetrahydrofolate + 5'-Phosphoribosylglycinamide <=> Tetrahydrofolate + 5'-Phosphoribosyl-N-formylglycinamide [EC 2.1.2.2]. Catalysed by phosphoribosylglycinamide formyltransferase (K00601); phosphoribosylglycinamide/phosphoribosylaminoimidazolecarboxamide formyltransferase (purNH, K01492); phosphoribosylglycinamide formyltransferase 1 (purN, K11175); phosphoribosylamine--glycine ligase / phosphoribosylglycinamide formyltransferase / phosphoribosylformylglycinamidine cyclo-ligase (GART, K11787). Genes: human GART; budding yeast ADE8; Arabidopsis AT1G31220; E. coli purN.
* 10-Formyltetrahydrofolate <=> Tetrahydrofolate. Reaction R04560: 10-Formyltetrahydrofolate + 1-(5'-Phosphoribosyl)-5-amino-4-imidazolecarboxamide <=> Tetrahydrofolate + 1-(5'-Phosphoribosyl)-5-formamido-4-imidazolecarboxamide [EC 2.1.2.3]. Catalysed by phosphoribosylaminoimidazolecarboxamide formyltransferase / IMP cyclohydrolase (purH, K00602); phosphoribosylglycinamide/phosphoribosylaminoimidazolecarboxamide formyltransferase (purNH, K01492). Genes: human ATIC; budding yeast ADE16, ADE17; Arabidopsis AT2G35040; E. coli purH.
* Glycine + S-Adenosyl-L-methionine => Sarcosine + S-Adenosyl-L-homocysteine. Reaction R00367: S-Adenosyl-L-methionine + Glycine <=> S-Adenosyl-L-homocysteine + Sarcosine [EC 2.1.1.156, 2.1.1.162, 2.1.1.20]. Catalysed by glycine N-methyltransferase (GNMT, K00552). Genes: human CNPY3-GNMT, GNMT.
* L-Homocysteine => L-Methionine. Reaction R11063: S-Methyl-L-methionine + L-Homocysteine <=> 2 L-Methionine [EC 2.1.1.10]. Catalysed by homocysteine S-methyltransferase (mmuM, BHMT2, K00547). Genes: human BHMT2; budding yeast MHT1, SAM4; Arabidopsis HMT3, HMT-1, HMT2; E. coli mmuM.
* Folate => Tetrahydrofolate. Reaction R00937: Tetrahydrofolate + 2 NAD+ <=> Folate + 2 NADH + 2 H+ [EC 1.5.1.3]. Catalysed by dihydrofolate reductase (DHFR, folA, K00287); dihydrofolate reductase / thymidylate synthase (DHFR-TS, K13998); dihydrofolate reductase (trimethoprim resistance protein) (dfrA1, dhfr, K18589); dihydrofolate reductase (trimethoprim resistance protein) (dfrA12, dhfr, K18590); dihydrofolate reductase (trimethoprim resistance protein) (dfrD, dhfr, K18591); dihydrofolate reductase (trimethoprim resistance protein) (dfrA10, dfr10, K19643); dihydrofolate reductase (trimethoprim resistance protein) (dfrA19, dfrA18, K19644). Genes: human DHFR, DHFR2; budding yeast DFR1; Arabidopsis THY-1, AT2G21550, THY-2; E. coli folA.
* Folate => Tetrahydrofolate. Reaction R00940: Tetrahydrofolate + 2 NADP+ <=> Folate + 2 NADPH + 2 H+ [EC 1.5.1.3]. Catalysed by dihydrofolate reductase (DHFR, folA, K00287); dihydrofolate reductase / thymidylate synthase (DHFR-TS, K13998); dihydrofolate reductase (trimethoprim resistance protein) (dfrA1, dhfr, K18589); dihydrofolate reductase (trimethoprim resistance protein) (dfrA12, dhfr, K18590); dihydrofolate reductase (trimethoprim resistance protein) (dfrD, dhfr, K18591); dihydrofolate reductase (trimethoprim resistance protein) (dfrA10, dfr10, K19643); dihydrofolate reductase (trimethoprim resistance protein) (dfrA19, dfrA18, K19644). Genes: human DHFR, DHFR2; budding yeast DFR1; Arabidopsis THY-1, AT2G21550, THY-2; E. coli folA.
* Folate <=> Dihydrofolate. Reaction R02235: Dihydrofolate + NAD+ <=> Folate + NADH + H+ [EC 1.5.1.3]. Catalysed by dihydrofolate reductase (DHFR, folA, K00287); dihydrofolate reductase / thymidylate synthase (DHFR-TS, K13998); dihydrofolate reductase (trimethoprim resistance protein) (dfrA1, dhfr, K18589); dihydrofolate reductase (trimethoprim resistance protein) (dfrA12, dhfr, K18590); dihydrofolate reductase (trimethoprim resistance protein) (dfrD, dhfr, K18591); dihydrofolate reductase (trimethoprim resistance protein) (dfrA10, dfr10, K19643); dihydrofolate reductase (trimethoprim resistance protein) (dfrA19, dfrA18, K19644). Genes: human DHFR, DHFR2; budding yeast DFR1; Arabidopsis THY-1, AT2G21550, THY-2; E. coli folA.
* Folate <=> Dihydrofolate. Reaction R02236: Dihydrofolate + NADP+ <=> Folate + NADPH + H+ [EC 1.5.1.3]. Catalysed by dihydrofolate reductase (DHFR, folA, K00287); dihydrofolate reductase / thymidylate synthase (DHFR-TS, K13998); dihydrofolate reductase (trimethoprim resistance protein) (dfrA1, dhfr, K18589); dihydrofolate reductase (trimethoprim resistance protein) (dfrA12, dhfr, K18590); dihydrofolate reductase (trimethoprim resistance protein) (dfrD, dhfr, K18591); dihydrofolate reductase (trimethoprim resistance protein) (dfrA10, dfr10, K19643); dihydrofolate reductase (trimethoprim resistance protein) (dfrA19, dfrA18, K19644). Genes: human DHFR, DHFR2; budding yeast DFR1; Arabidopsis THY-1, AT2G21550, THY-2; E. coli folA.

Other orthologs on the map:
* glycine cleavage system P protein (glycine dehydrogenase) (GLDC, gcvP, K00281) [EC 1.4.4.2]: human GLDC; budding yeast GCV2; E. coli gcvP
* glycine cleavage system P protein (glycine dehydrogenase) subunit 1 (gcvPA, K00282) [EC 1.4.4.2]
* glycine cleavage system P protein (glycine dehydrogenase) subunit 2 (gcvPB, K00283) [EC 1.4.4.2]
* dihydrolipoyl dehydrogenase (DLD, lpd, K00382) [EC 1.8.1.4]: human DLD; budding yeast LPD1; E. coli lpd
* glycine cleavage system H protein (gcvH, GCSH, K02437): human 124908081, GCSH; budding yeast GCV3; E. coli gcvH
* methylenetetrahydrofolate reductase (NADH) small subunit (metV, K25007)
* ion-translocating oxidoreductase complex subunit C (rnfC2, K25008) [EC 7.-.-.-]

Other compounds on the map:
* ATP (C00002)
* Adenosine (C00212)
* dTMP (C00364)
* dUMP (C00365)

This pathway is One carbon pool by folate.
KEGG reference pathway map00670
Class: Metabolism > Metabolism of cofactors and vitamins

Modules:
* Tetrahydrofolate biosynthesis, GTP => THF (M00126)
* Methionine degradation (M00035)
* C1-unit interconversion, prokaryotes (M00140)
* C1-unit interconversion, eukaryotes (M00141)
* Cysteine biosynthesis, homocysteine + serine => cysteine (M00338)
* Betaine biosynthesis, choline => betaine (M00555)
* Glycine cleavage system (M00621)
* Betaine metabolism, animals, betaine => glycine (M00974)

Network elements (human):
* Remethylation, THF to 5-MTHF (N01629)
* Remethylation, Hcy to Met (N01630)
* Tetrahydrofolate biosynthesis (N01725)
* Folate cycle (N01726)
* Demethylation of dimethylglycine (N01867)
* Demethylation of sarcosine (N01868)
* THF conversion, THF to 5,10-MTHF (N01869)

Related pathways:
* Glycine, serine and threonine metabolism (map00260)
* Cysteine and methionine metabolism (map00270)
* Folate biosynthesis (map00790)

Cross-references:
* GO: 0035999
